HOS4 (SGD:S000001374)
GO-CAM causal activity model. Organism: Saccharomyces cerevisiae S288C.

Annotated activities:
- HOS4 acts in chromatin remodeling [PMID 11711434]
- HOS4 has no recorded molecular function [GO_REF:0000015]
Other statements:
- HOS4 (part of Set3 complex) [PMID 11711434]